Caption: Normally, cell proliferation is controlled by growth factors binding to receptor tyrosine kinase with sequential activation of Ras → Raf-1→ MEK → ERK to induce cell proliferation. There is a phenotypic difference between normal kidney cells and PKD cells in the cAMP effect on proliferation. (A) In normal human kidney (NHK) cells, basal Ca2+ levels, regulated by a variety of Ca2+ entry mechanisms, including the PC1/PC2 complex, maintain the activity of PI3 kinase/Akt pathway which represses B-Raf. B-Raf kinase activity is inhibited by Akt phosphorylation of an inhibitory site. cAMP agonists, i.e. AVP, inhibit Raf-1, ERK and cell proliferation through a PKA-dependent mechanism. Thus, in normal renal cells, the balance of positive and negative signals control Raf-1 signaling to ERK activation and cell proliferation. (B) By contrast, in PKD cells a reduction in intracellular Ca2+ levels due to a loss of PC1/PC2 function relieves Akt inhibition of B-Raf, allowing cAMP to signal through B-Raf to activate MEK and ERK and to stimulate cell proliferation. [Adapted from Cowley, Kidney Int. 73:251–253, 2008; and Yamaguchi et al., J. Am. Soc Nephrol 17: 178–187, 2006]
Paper: Cyclic AMP-Mediated Cyst Expansion. Darren P. Wallace. Biochim Biophys Acta. ;1812(10):1291-1300. PMC3081913, Figure 2
Pathway figure: Cyclic AMP-Mediated Cyst Expansion
